Pathway: lipoprotein biosynthesis (diacylglyceryl transfer)
Organism: Treponema denticola (strain ATCC 35405 / DSM 14222 / CIP 103919 / JCM 8153 / KCTC 15104)

Class: Protein modification

Member: Phosphatidylglycerol--prolipoprotein diacylglyceryl transferase, gene lgt (TDE_1399), UniProt P60974, EC 2.5.1.145
  L-cysteinyl-[prolipoprotein] + a 1,2-diacyl-sn-glycero-3-phospho-(1'-sn-glycerol) = an S-1,2-diacyl-sn-glyceryl-L-cysteinyl-[prolipoprotein] + sn-glycerol 1-phosphate + H(+) [RHEA:56712]
  Location: Cell inner membrane; Multi-pass membrane protein
  Function: Catalyzes the transfer of the diacylglyceryl group from phosphatidylglycerol to the sulfhydryl group of the N-terminal cysteine of a prolipoprotein, the first step in the formation of mature lipoproteins.
  Evidence for the pathway: by sequence model
